Reactions with no subsystem in Ogataea polymorpha (part 1 of 8)
Subsystem of hanpo-GEM, a genome-scale metabolic model of Ogataea polymorpha. It holds 1245 reactions and 360 genes.

reaction | equation | compartment | EC | gene rule | PMID
MOX: methanol oxidase | methanol + oxygen → formaldehyde + hydrogen peroxide | peroxisome | 1.1.3.13 | Hanpo2_76277 | -
DAS: dihydroxyacetone synthase | D-xylulose 5-phosphate + formaldehyde → glyceraldehyde 3-phosphate + glycerone | peroxisome | 2.2.1.3 | Hanpo2_95557 | -
r_0006: 1,6-beta-glucan synthase | UDP-D-glucose [cytoplasm] → (1->6)-beta-D-glucan [cell envelope] + H+ [cytoplasm] + UDP [cytoplasm] | several | - | Hanpo2_15039 | 8321211
r_4048: carbohydrate pseudoreaction | 0.43434 (1->3)-beta-D-glucan [cell envelope] + 0.43434 (1->6)-beta-D-glucan [cell envelope] + 0.562 glycogen [cytoplasm] + 1.9608 mannan [cytoplasm] + 0.2286 trehalose [cytoplasm] → carbohydrate [cytoplasm] | several | - | - | -
r_4041: biomass pseudoreaction | 132.5 ATP + 132.5 H2O + lipid + 0.00099 riboflavin + 0.02 sulphate + 1e-06 heme a + protein + carbohydrate + RNA + DNA → 132.5 ADP + biomass + 132.5 H+ + 132.5 phosphate | cytoplasm | - | - | -
r_0043: 3-hexaprenyl-4,5-dihydroxybenzoate hydroxylase | 3-hexaprenyl-4-hydroxybenzoic acid + 0.5 oxygen → 3-hexaprenyl-4,5-dihydroxybenzoic acid | cytoplasm | - | Hanpo2_6292 or Hanpo2_81951 or OLD_rhto_RHTO_04491 | 15792955
r_0073: 4PP-IP5 depyrophosphorylation to IP6 | 4-diphospho-1D-myo-inositol pentakisphosphate + H2O ⇌ 2 H+ + myo-inositol hexakisphosphate + phosphate | cytoplasm | 2.7.4.21, 2.7.4.24, 3.6.1.52, 3.6.1.60 | Hanpo2_49477 or Hanpo2_89317 | 17412958
r_0092: 6PP-IP5 depyrophosphorylation to IP6 | 6-diphospho-1D-myo-inositol pentakisphosphate + H2O ⇌ 2 H+ + myo-inositol hexakisphosphate + phosphate | cytoplasm | 2.7.4.21, 2.7.4.24, 3.6.1.52, 3.6.1.60 | Hanpo2_49477 or Hanpo2_89317 | 17412958
r_0082: 5-diphosphoinositol-1,2,3,4,6-pentakisphosphate diphosphohydrolase | 5-diphospho-1D-myo-inositol pentakisphosphate + H2O → 2 H+ + myo-inositol hexakisphosphate + phosphate | cytoplasm | 3.6.1.52, 3.6.1.60 | Hanpo2_49477 | 10419486
r_0087: 5-methylthioribose-1-phosphate isomerase | S-methyl-5-thio-alpha-D-ribose 1-phosphate ⇌ S-methyl-5-thio-D-ribulose 1-phosphate | cytoplasm | - | Hanpo2_101866 | 14506228
r_0086: 5-methylthio-5-deoxy-D-ribulose 1-phosphate dehydratase | S-methyl-5-thio-D-ribulose 1-phosphate → 5-(methylsulfanyl)-2,3-dioxopentyl phosphate + H2O | cytoplasm | - | Hanpo2_9407 | 14506228
r_0088: 5PP-IP5 pyrophosphorylation to 4,5-PP2-IP4 | 5-diphospho-1D-myo-inositol pentakisphosphate + 2 H+ + phosphate ⇌ 4,5-bis(diphospho)-1D-myo-inositol tetrakisphosphate + H2O | cytoplasm | 2.7.4.21, 2.7.4.24 | Hanpo2_89317 | 17412958
r_0089: 5PP-IP5 pyrophosphorylation to 5,6-PP2-IP4 | 5-diphospho-1D-myo-inositol pentakisphosphate + 2 H+ + phosphate ⇌ 5,6-bis(diphospho)-1D-myo-inositol tetrakisphosphate + H2O | cytoplasm | 2.7.4.21, 2.7.4.24 | Hanpo2_89317 | 17412958
r_0357: diphosphoinositol-1,3,4,6-tetrakisphosphate diphosphohydrolase | 5,6-bis(diphospho)-1D-myo-inositol tetrakisphosphate + 3 H2O → 6 H+ + myo-inositol 1,3,4,5,6-pentakisphosphate + 3 phosphate | cytoplasm | 3.6.1.52, 3.6.1.60 | Hanpo2_49477 | 10419486
r_0260: ceramide-1 hydroxylase (24C) | ceramide-1 (C24) + H+ + NADPH + oxygen → ceramide-2' (C24) + H2O + NADP(+) | endoplasmic reticulum | 1.-.-.- | Hanpo2_15994 | 18296751, 9368039
r_1963: NADP(+) transport | NADP(+) [cytoplasm] ⇌ NADP(+) [endoplasmic reticulum] | several | - | - | -
r_0262: ceramide-1 hydroxylase (26C) | ceramide-1 (C26) + H+ + NADPH + oxygen → ceramide-2' (C26) + H2O + NADP(+) | endoplasmic reticulum | 1.-.-.- | Hanpo2_15994 | 18296751, 9368039
r_0267: ceramide-3 synthase (24C) | ceramide-2 (C24) + H+ + NADPH + oxygen → ceramide-3 (C24) + H2O + NADP(+) | endoplasmic reticulum | 1.-.-.- | Hanpo2_15994 | 18296751, 9368039
r_0269: ceramide-4 synthase (24C) | ceramide-3 (C24) + H+ + NADPH + oxygen → ceramide-4 (C24) + H2O + NADP(+) | endoplasmic reticulum | 1.-.-.- | Hanpo2_15994 | 18296751, 9368039
r_0268: ceramide-3 synthase (26C) | ceramide-2 (C26) + H+ + NADPH + oxygen → ceramide-3 (C26) + H2O + NADP(+) | endoplasmic reticulum | 1.-.-.- | Hanpo2_15994 | 18296751, 9368039
r_0270: ceramide-4 synthase (26C) | ceramide-3 (C26) + H+ + NADPH + oxygen → ceramide-4 (C26) + H2O + NADP(+) | endoplasmic reticulum | 1.-.-.- | Hanpo2_15994 | 18296751, 9368039
r_0320: D-arabinose 1-dehydrogenase (NAD) | D-arabinose + NAD → D-arabinono-1,4-lactone + H+ + NADH | cytoplasm | 1.1.1.116 | Hanpo2_94637 | 17097644
r_0319: D-arabinono-1,4-lactone oxidase | D-arabinono-1,4-lactone + oxygen ⇌ dehydro-D-arabinono-1,4-lactone + hydrogen peroxide | cytoplasm | 1.1.3.37 | Hanpo2_24602 | 10508108
r_0348: dihydroneopterin monophosphate dephosphorylase | 7,8-dihydroneopterin 3'-phosphate + H2O → 7,8-dihydroneopterin + phosphate | cytoplasm | 3.6.-.- | Hanpo2_16175 | -
r_0369: ethyl acetate-hydrolyzing esterase | ethyl acetate + H2O → acetate + ethanol + H+ | cytoplasm | 3.1.-.- | Hanpo2_16899 | 10855721
r_1106: acetate transport | acetate [cytoplasm] ⇌ acetate [extracellular] | several | - | Hanpo2_49212 | 14968426
r_0454: fumarate reductase | FADH2 + fumarate ⇌ FAD + succinate | mitochondrion | 1.3.1.6 | OLD_rhto_RHTO_01560 | -
r_0530: heme O monooxygenase | heme o + NADH + oxygen → H2O + heme a + NAD | mitochondrion | 1.18.1.6 | Hanpo2_86869 or (Hanpo2_6292 and Hanpo2_81951) | 11788607
r_4040: heme a transport | heme a [mitochondrion] ⇌ heme a [cytoplasm] | several | - | - | -
r_0551: hydrogen peroxide reductase (thioredoxin) | hydrogen peroxide + TRX1 → 2 H2O + TRX1 disulphide | mitochondrion | 1.11.1.15 | (Hanpo2_74643 or Hanpo2_91802) and OLD_sce_YCR083W | 10821871
r_0656: isoamyl acetate-hydrolyzing esterase | H2O + isoamyl acetate → acetate + H+ + isoamylol | cytoplasm | 3.1.-.- | Hanpo2_16899 | 10855721
r_0657: isobutyl acetate-hydrolyzing esterase | H2O + isobutyl acetate → acetate + H+ + isobutanol | cytoplasm | 3.1.-.- | Hanpo2_16899 | 10855721
r_0696: lactaldehyde dehydrogenase | (S)-lactaldehyde + H2O + NAD → (S)-lactate + 2 H+ + NADH | cytoplasm | - | Hanpo2_17034 or Hanpo2_86569 | 3908097
r_1206: L-lactate transport | (S)-lactate [cytoplasm] ⇌ (S)-lactate [mitochondrion] | several | - | Hanpo2_16373 | 17761666
r_0703: leukotriene A4 hydrolase | H2O + leukotriene A4 ⇌ (5S,6S)-di-HETE | cytoplasm | 3.3.2.6 | Hanpo2_81446 | 11601994
r_0704: leukotriene A4 hydrolase | H2O + leukotriene A4 ⇌ (5S,6S)-di-HETE | nucleus | 3.3.2.6 | Hanpo2_81446 | 11601994
r_0705: leukotriene A4 hydrolase | H2O + leukotriene A4 ⇌ Delta(6)-trans,Delta(8)-cis-leukotriene B4 | cytoplasm | 3.3.2.6 | Hanpo2_81446 | 11601994
r_0706: leukotriene A4 hydrolase | H2O + leukotriene A4 ⇌ Delta(6)-trans,Delta(8)-cis-leukotriene B4 | nucleus | 3.3.2.6 | Hanpo2_81446 | 11601994
r_0707: leukotriene A4 hydrolase | H2O + leukotriene A4 ⇌ leukotriene B4 | cytoplasm | 3.3.2.6 | Hanpo2_81446 | 11601994
r_0708: leukotriene A4 hydrolase | H2O + leukotriene A4 ⇌ leukotriene B4 | nucleus | 3.3.2.6 | Hanpo2_81446 | 11601994
r_0770: NADH dehydrogenase, cytosolic/mitochondrial | H+ [cytoplasm] + NADH [cytoplasm] + ubiquinone-6 [mitochondrion] → NAD [cytoplasm] + ubiquinol-6 [mitochondrion] | several | 1.6.5.9 | Hanpo2_15258 or Hanpo2_16749 or Hanpo2_17493 | 9733747
r_0773: NADH:ubiquinone oxidoreductase | H+ + NADH + ubiquinone-6 → NAD + ubiquinol-6 | mitochondrion | 1.6.5.9 | Hanpo2_15258 or Hanpo2_16749 | -
r_0791: nucleoside diphosphatase | H2O + UDP → H+ + phosphate + UMP | Golgi | 3.6.1.42 | Hanpo2_15082 | -
r_0810: nucleoside-diphosphatase (GDP), Golgi | GDP + H2O → GMP + H+ + phosphate | Golgi | 3.6.1.42 | Hanpo2_15082 | -
r_1165: GDP-mannose antiport | GDP-alpha-D-mannose [cytoplasm] + GMP [Golgi] → GDP-alpha-D-mannose [Golgi] + GMP [cytoplasm] | several | - | Hanpo2_17214 | 9395539
r_0747: MIPC synthase | GDP-alpha-D-mannose + inositol-P-ceramide A (C24) → GDP + mannosylinositol phosphorylceramide A (C24) | Golgi | 2.-.-.-, 2.4.-.- | (OLD_sce_YBR036C and Hanpo2_92496) or (OLD_sce_YBR036C and Hanpo2_92496) | 12954640, 18296751
r_3348: inositolphosphotransferase (PI (1-16:0, 2-16:1) MIPC-A (C24)) | mannosylinositol phosphorylceramide A (C24) [Golgi] + 1-phosphatidyl-1D-myo-inositol (1-16:0, 2-16:1) [Golgi membrane] → inositol phosphomannosylinositol phosphoceramide A (C24) [Golgi] + diglyceride (1-16:0, 2-16:1) [Golgi membrane] | several | 2.-.-.- | Hanpo2_16571 | 18296751, 9368028
r_3349: inositolphosphotransferase (PI (1-16:1, 2-16:1) MIPC-A (C24)) | mannosylinositol phosphorylceramide A (C24) [Golgi] + 1-phosphatidyl-1D-myo-inositol (1-16:1, 2-16:1) [Golgi membrane] → inositol phosphomannosylinositol phosphoceramide A (C24) [Golgi] + diglyceride (1-16:1, 2-16:1) [Golgi membrane] | several | 2.-.-.- | Hanpo2_16571 | 18296751, 9368028
r_3350: inositolphosphotransferase (PI (1-18:0, 2-16:1) MIPC-A (C24)) | mannosylinositol phosphorylceramide A (C24) [Golgi] + 1-phosphatidyl-1D-myo-inositol (1-18:0, 2-16:1) [Golgi membrane] → inositol phosphomannosylinositol phosphoceramide A (C24) [Golgi] + diglyceride (1-18:0, 2-16:1) [Golgi membrane] | several | 2.-.-.- | Hanpo2_16571 | 18296751, 9368028
r_3351: inositolphosphotransferase (PI (1-18:1, 2-16:1) MIPC-A (C24)) | mannosylinositol phosphorylceramide A (C24) [Golgi] + 1-phosphatidyl-1D-myo-inositol (1-18:1, 2-16:1) [Golgi membrane] → inositol phosphomannosylinositol phosphoceramide A (C24) [Golgi] + diglyceride (1-18:1, 2-16:1) [Golgi membrane] | several | 2.-.-.- | Hanpo2_16571 | 18296751, 9368028
r_3352: inositolphosphotransferase (PI (1-16:0, 2-18:1) MIPC-A (C24)) | mannosylinositol phosphorylceramide A (C24) [Golgi] + 1-phosphatidyl-1D-myo-inositol (1-16:0, 2-18:1) [Golgi membrane] → inositol phosphomannosylinositol phosphoceramide A (C24) [Golgi] + diglyceride (1-16:0, 2-18:1) [Golgi membrane] | several | 2.-.-.- | Hanpo2_16571 | 18296751, 9368028
r_3793: diglyceride (1-16:0, 2-18:1) transport, ER membrane-Golgi membrane | diglyceride (1-16:0, 2-18:1) [endoplasmic reticulum membrane] ⇌ diglyceride (1-16:0, 2-18:1) [Golgi membrane] | several | - | - | -
r_3353: inositolphosphotransferase (PI (1-16:1, 2-18:1) MIPC-A (C24)) | mannosylinositol phosphorylceramide A (C24) [Golgi] + 1-phosphatidyl-1D-myo-inositol (1-16:1, 2-18:1) [Golgi membrane] → inositol phosphomannosylinositol phosphoceramide A (C24) [Golgi] + diglyceride (1-16:1, 2-18:1) [Golgi membrane] | several | 2.-.-.- | Hanpo2_16571 | 18296751, 9368028
r_3354: inositolphosphotransferase (PI (1-18:0, 2-18:1) MIPC-A (C24)) | mannosylinositol phosphorylceramide A (C24) [Golgi] + 1-phosphatidyl-1D-myo-inositol (1-18:0, 2-18:1) [Golgi membrane] → inositol phosphomannosylinositol phosphoceramide A (C24) [Golgi] + diglyceride (1-18:0, 2-18:1) [Golgi membrane] | several | 2.-.-.- | Hanpo2_16571 | 18296751, 9368028
r_3795: diglyceride (1-18:0, 2-18:1) transport, ER membrane-Golgi membrane | diglyceride (1-18:0, 2-18:1) [endoplasmic reticulum membrane] ⇌ diglyceride (1-18:0, 2-18:1) [Golgi membrane] | several | - | - | -
r_3355: inositolphosphotransferase (PI (1-18:1, 2-18:1) MIPC-A (C24)) | mannosylinositol phosphorylceramide A (C24) [Golgi] + 1-phosphatidyl-1D-myo-inositol (1-18:1, 2-18:1) [Golgi membrane] → inositol phosphomannosylinositol phosphoceramide A (C24) [Golgi] + diglyceride (1-18:1, 2-18:1) [Golgi membrane] | several | 2.-.-.- | Hanpo2_16571 | 18296751, 9368028
r_3796: diglyceride (1-18:1, 2-18:1) transport, ER membrane-Golgi membrane | diglyceride (1-18:1, 2-18:1) [endoplasmic reticulum membrane] ⇌ diglyceride (1-18:1, 2-18:1) [Golgi membrane] | several | - | - | -
r_0748: MIPC synthase | GDP-alpha-D-mannose + inositol-P-ceramide A (C26) → GDP + mannosylinositol phosphorylceramide A (C26) | Golgi | 2.-.-.-, 2.4.-.- | (OLD_sce_YBR036C and Hanpo2_92496) or (OLD_sce_YBR036C and Hanpo2_92496) | 12954640, 18296751
r_3356: inositolphosphotransferase (PI (1-16:0, 2-16:1) MIPC-A (C26)) | mannosylinositol phosphorylceramide A (C26) [Golgi] + 1-phosphatidyl-1D-myo-inositol (1-16:0, 2-16:1) [Golgi membrane] → inositol phosphomannosylinositol phosphoceramide A (C26) [Golgi] + diglyceride (1-16:0, 2-16:1) [Golgi membrane] | several | 2.-.-.- | Hanpo2_16571 | 18296751, 9368028
r_3357: inositolphosphotransferase (PI (1-16:1, 2-16:1) MIPC-A (C26)) | mannosylinositol phosphorylceramide A (C26) [Golgi] + 1-phosphatidyl-1D-myo-inositol (1-16:1, 2-16:1) [Golgi membrane] → inositol phosphomannosylinositol phosphoceramide A (C26) [Golgi] + diglyceride (1-16:1, 2-16:1) [Golgi membrane] | several | 2.-.-.- | Hanpo2_16571 | 18296751, 9368028
r_3358: inositolphosphotransferase (PI (1-18:0, 2-16:1) MIPC-A (C26)) | mannosylinositol phosphorylceramide A (C26) [Golgi] + 1-phosphatidyl-1D-myo-inositol (1-18:0, 2-16:1) [Golgi membrane] → inositol phosphomannosylinositol phosphoceramide A (C26) [Golgi] + diglyceride (1-18:0, 2-16:1) [Golgi membrane] | several | 2.-.-.- | Hanpo2_16571 | 18296751, 9368028
r_3359: inositolphosphotransferase (PI (1-18:1, 2-16:1) MIPC-A (C26)) | mannosylinositol phosphorylceramide A (C26) [Golgi] + 1-phosphatidyl-1D-myo-inositol (1-18:1, 2-16:1) [Golgi membrane] → inositol phosphomannosylinositol phosphoceramide A (C26) [Golgi] + diglyceride (1-18:1, 2-16:1) [Golgi membrane] | several | 2.-.-.- | Hanpo2_16571 | 18296751, 9368028
r_3360: inositolphosphotransferase (PI (1-16:0, 2-18:1) MIPC-A (C26)) | mannosylinositol phosphorylceramide A (C26) [Golgi] + 1-phosphatidyl-1D-myo-inositol (1-16:0, 2-18:1) [Golgi membrane] → inositol phosphomannosylinositol phosphoceramide A (C26) [Golgi] + diglyceride (1-16:0, 2-18:1) [Golgi membrane] | several | 2.-.-.- | Hanpo2_16571 | 18296751, 9368028
r_3361: inositolphosphotransferase (PI (1-16:1, 2-18:1) MIPC-A (C26)) | mannosylinositol phosphorylceramide A (C26) [Golgi] + 1-phosphatidyl-1D-myo-inositol (1-16:1, 2-18:1) [Golgi membrane] → inositol phosphomannosylinositol phosphoceramide A (C26) [Golgi] + diglyceride (1-16:1, 2-18:1) [Golgi membrane] | several | 2.-.-.- | Hanpo2_16571 | 18296751, 9368028
r_3362: inositolphosphotransferase (PI (1-18:0, 2-18:1) MIPC-A (C26)) | mannosylinositol phosphorylceramide A (C26) [Golgi] + 1-phosphatidyl-1D-myo-inositol (1-18:0, 2-18:1) [Golgi membrane] → inositol phosphomannosylinositol phosphoceramide A (C26) [Golgi] + diglyceride (1-18:0, 2-18:1) [Golgi membrane] | several | 2.-.-.- | Hanpo2_16571 | 18296751, 9368028
r_3363: inositolphosphotransferase (PI (1-18:1, 2-18:1) MIPC-A (C26)) | mannosylinositol phosphorylceramide A (C26) [Golgi] + 1-phosphatidyl-1D-myo-inositol (1-18:1, 2-18:1) [Golgi membrane] → inositol phosphomannosylinositol phosphoceramide A (C26) [Golgi] + diglyceride (1-18:1, 2-18:1) [Golgi membrane] | several | 2.-.-.- | Hanpo2_16571 | 18296751, 9368028
r_0749: MIPC synthase | GDP-alpha-D-mannose + inositol-P-ceramide B' (C24) → GDP + mannosylinositol phosphorylceramide B' (C24) | Golgi | 2.-.-.-, 2.4.-.- | (OLD_sce_YBR036C and Hanpo2_92496) or (OLD_sce_YBR036C and Hanpo2_92496) | 12954640, 18296751
r_3364: inositolphosphotransferase (PI (1-16:0, 2-16:1) MIPC-B' (C24)) | mannosylinositol phosphorylceramide B' (C24) [Golgi] + 1-phosphatidyl-1D-myo-inositol (1-16:0, 2-16:1) [Golgi membrane] → inositol phosphomannosylinositol phosphoceramide B' (C24) [Golgi] + diglyceride (1-16:0, 2-16:1) [Golgi membrane] | several | 2.-.-.- | Hanpo2_16571 | 18296751, 9368028
r_3365: inositolphosphotransferase (PI (1-16:1, 2-16:1) MIPC-B' (C24)) | mannosylinositol phosphorylceramide B' (C24) [Golgi] + 1-phosphatidyl-1D-myo-inositol (1-16:1, 2-16:1) [Golgi membrane] → inositol phosphomannosylinositol phosphoceramide B' (C24) [Golgi] + diglyceride (1-16:1, 2-16:1) [Golgi membrane] | several | 2.-.-.- | Hanpo2_16571 | 18296751, 9368028
r_3366: inositolphosphotransferase (PI (1-18:0, 2-16:1) MIPC-B' (C24)) | mannosylinositol phosphorylceramide B' (C24) [Golgi] + 1-phosphatidyl-1D-myo-inositol (1-18:0, 2-16:1) [Golgi membrane] → inositol phosphomannosylinositol phosphoceramide B' (C24) [Golgi] + diglyceride (1-18:0, 2-16:1) [Golgi membrane] | several | 2.-.-.- | Hanpo2_16571 | 18296751, 9368028
r_3367: inositolphosphotransferase (PI (1-18:1, 2-16:1) MIPC-B' (C24)) | mannosylinositol phosphorylceramide B' (C24) [Golgi] + 1-phosphatidyl-1D-myo-inositol (1-18:1, 2-16:1) [Golgi membrane] → inositol phosphomannosylinositol phosphoceramide B' (C24) [Golgi] + diglyceride (1-18:1, 2-16:1) [Golgi membrane] | several | 2.-.-.- | Hanpo2_16571 | 18296751, 9368028
r_3368: inositolphosphotransferase (PI (1-16:0, 2-18:1) MIPC-B' (C24)) | mannosylinositol phosphorylceramide B' (C24) [Golgi] + 1-phosphatidyl-1D-myo-inositol (1-16:0, 2-18:1) [Golgi membrane] → inositol phosphomannosylinositol phosphoceramide B' (C24) [Golgi] + diglyceride (1-16:0, 2-18:1) [Golgi membrane] | several | 2.-.-.- | Hanpo2_16571 | 18296751, 9368028
r_3369: inositolphosphotransferase (PI (1-16:1, 2-18:1) MIPC-B' (C24)) | mannosylinositol phosphorylceramide B' (C24) [Golgi] + 1-phosphatidyl-1D-myo-inositol (1-16:1, 2-18:1) [Golgi membrane] → inositol phosphomannosylinositol phosphoceramide B' (C24) [Golgi] + diglyceride (1-16:1, 2-18:1) [Golgi membrane] | several | 2.-.-.- | Hanpo2_16571 | 18296751, 9368028
r_3370: inositolphosphotransferase (PI (1-18:0, 2-18:1) MIPC-B' (C24)) | mannosylinositol phosphorylceramide B' (C24) [Golgi] + 1-phosphatidyl-1D-myo-inositol (1-18:0, 2-18:1) [Golgi membrane] → inositol phosphomannosylinositol phosphoceramide B' (C24) [Golgi] + diglyceride (1-18:0, 2-18:1) [Golgi membrane] | several | 2.-.-.- | Hanpo2_16571 | 18296751, 9368028
r_3371: inositolphosphotransferase (PI (1-18:1, 2-18:1) MIPC-B' (C24)) | mannosylinositol phosphorylceramide B' (C24) [Golgi] + 1-phosphatidyl-1D-myo-inositol (1-18:1, 2-18:1) [Golgi membrane] → inositol phosphomannosylinositol phosphoceramide B' (C24) [Golgi] + diglyceride (1-18:1, 2-18:1) [Golgi membrane] | several | 2.-.-.- | Hanpo2_16571 | 18296751, 9368028
r_0750: MIPC synthase | GDP-alpha-D-mannose + inositol-P-ceramide B' (C26) → GDP + mannosylinositol phosphorylceramide B' (C26) | Golgi | 2.-.-.-, 2.4.-.- | (OLD_sce_YBR036C and Hanpo2_92496) or (OLD_sce_YBR036C and Hanpo2_92496) | 12954640, 18296751
r_3372: inositolphosphotransferase (PI (1-16:0, 2-16:1) MIPC-B' (C26)) | mannosylinositol phosphorylceramide B' (C26) [Golgi] + 1-phosphatidyl-1D-myo-inositol (1-16:0, 2-16:1) [Golgi membrane] → inositol phosphomannosylinositol phosphoceramide B' (C26) [Golgi] + diglyceride (1-16:0, 2-16:1) [Golgi membrane] | several | 2.-.-.- | Hanpo2_16571 | 18296751, 9368028
r_3373: inositolphosphotransferase (PI (1-16:1, 2-16:1) MIPC-B' (C26)) | mannosylinositol phosphorylceramide B' (C26) [Golgi] + 1-phosphatidyl-1D-myo-inositol (1-16:1, 2-16:1) [Golgi membrane] → inositol phosphomannosylinositol phosphoceramide B' (C26) [Golgi] + diglyceride (1-16:1, 2-16:1) [Golgi membrane] | several | 2.-.-.- | Hanpo2_16571 | 18296751, 9368028
r_3374: inositolphosphotransferase (PI (1-18:0, 2-16:1) MIPC-B' (C26)) | mannosylinositol phosphorylceramide B' (C26) [Golgi] + 1-phosphatidyl-1D-myo-inositol (1-18:0, 2-16:1) [Golgi membrane] → inositol phosphomannosylinositol phosphoceramide B' (C26) [Golgi] + diglyceride (1-18:0, 2-16:1) [Golgi membrane] | several | 2.-.-.- | Hanpo2_16571 | 18296751, 9368028
r_3375: inositolphosphotransferase (PI (1-18:1, 2-16:1) MIPC-B' (C26)) | mannosylinositol phosphorylceramide B' (C26) [Golgi] + 1-phosphatidyl-1D-myo-inositol (1-18:1, 2-16:1) [Golgi membrane] → inositol phosphomannosylinositol phosphoceramide B' (C26) [Golgi] + diglyceride (1-18:1, 2-16:1) [Golgi membrane] | several | 2.-.-.- | Hanpo2_16571 | 18296751, 9368028
r_3376: inositolphosphotransferase (PI (1-16:0, 2-18:1) MIPC-B' (C26)) | mannosylinositol phosphorylceramide B' (C26) [Golgi] + 1-phosphatidyl-1D-myo-inositol (1-16:0, 2-18:1) [Golgi membrane] → inositol phosphomannosylinositol phosphoceramide B' (C26) [Golgi] + diglyceride (1-16:0, 2-18:1) [Golgi membrane] | several | 2.-.-.- | Hanpo2_16571 | 18296751, 9368028
r_3377: inositolphosphotransferase (PI (1-16:1, 2-18:1) MIPC-B' (C26)) | mannosylinositol phosphorylceramide B' (C26) [Golgi] + 1-phosphatidyl-1D-myo-inositol (1-16:1, 2-18:1) [Golgi membrane] → inositol phosphomannosylinositol phosphoceramide B' (C26) [Golgi] + diglyceride (1-16:1, 2-18:1) [Golgi membrane] | several | 2.-.-.- | Hanpo2_16571 | 18296751, 9368028
r_3378: inositolphosphotransferase (PI (1-18:0, 2-18:1) MIPC-B' (C26)) | mannosylinositol phosphorylceramide B' (C26) [Golgi] + 1-phosphatidyl-1D-myo-inositol (1-18:0, 2-18:1) [Golgi membrane] → inositol phosphomannosylinositol phosphoceramide B' (C26) [Golgi] + diglyceride (1-18:0, 2-18:1) [Golgi membrane] | several | 2.-.-.- | Hanpo2_16571 | 18296751, 9368028
r_3379: inositolphosphotransferase (PI (1-18:1, 2-18:1) MIPC-B' (C26)) | mannosylinositol phosphorylceramide B' (C26) [Golgi] + 1-phosphatidyl-1D-myo-inositol (1-18:1, 2-18:1) [Golgi membrane] → inositol phosphomannosylinositol phosphoceramide B' (C26) [Golgi] + diglyceride (1-18:1, 2-18:1) [Golgi membrane] | several | 2.-.-.- | Hanpo2_16571 | 18296751, 9368028
r_0751: MIPC synthase | GDP-alpha-D-mannose + inositol-P-ceramide B (C24) → GDP + mannosylinositol phosphorylceramide B (C24) | Golgi | 2.-.-.-, 2.4.-.- | (OLD_sce_YBR036C and Hanpo2_92496) or (OLD_sce_YBR036C and Hanpo2_92496) | 12954640, 18296751
r_3380: inositolphosphotransferase (PI (1-16:0, 2-16:1) MIPC-B (C24)) | mannosylinositol phosphorylceramide B (C24) [Golgi] + 1-phosphatidyl-1D-myo-inositol (1-16:0, 2-16:1) [Golgi membrane] → inositol phosphomannosylinositol phosphoceramide B (C24) [Golgi] + diglyceride (1-16:0, 2-16:1) [Golgi membrane] | several | 2.-.-.- | Hanpo2_16571 | 18296751, 9368028
r_3381: inositolphosphotransferase (PI (1-16:1, 2-16:1) MIPC-B (C24)) | mannosylinositol phosphorylceramide B (C24) [Golgi] + 1-phosphatidyl-1D-myo-inositol (1-16:1, 2-16:1) [Golgi membrane] → inositol phosphomannosylinositol phosphoceramide B (C24) [Golgi] + diglyceride (1-16:1, 2-16:1) [Golgi membrane] | several | 2.-.-.- | Hanpo2_16571 | 18296751, 9368028
r_3382: inositolphosphotransferase (PI (1-18:0, 2-16:1) MIPC-B (C24)) | mannosylinositol phosphorylceramide B (C24) [Golgi] + 1-phosphatidyl-1D-myo-inositol (1-18:0, 2-16:1) [Golgi membrane] → inositol phosphomannosylinositol phosphoceramide B (C24) [Golgi] + diglyceride (1-18:0, 2-16:1) [Golgi membrane] | several | 2.-.-.- | Hanpo2_16571 | 18296751, 9368028
r_3383: inositolphosphotransferase (PI (1-18:1, 2-16:1) MIPC-B (C24)) | mannosylinositol phosphorylceramide B (C24) [Golgi] + 1-phosphatidyl-1D-myo-inositol (1-18:1, 2-16:1) [Golgi membrane] → inositol phosphomannosylinositol phosphoceramide B (C24) [Golgi] + diglyceride (1-18:1, 2-16:1) [Golgi membrane] | several | 2.-.-.- | Hanpo2_16571 | 18296751, 9368028
r_3384: inositolphosphotransferase (PI (1-16:0, 2-18:1) MIPC-B (C24)) | mannosylinositol phosphorylceramide B (C24) [Golgi] + 1-phosphatidyl-1D-myo-inositol (1-16:0, 2-18:1) [Golgi membrane] → inositol phosphomannosylinositol phosphoceramide B (C24) [Golgi] + diglyceride (1-16:0, 2-18:1) [Golgi membrane] | several | 2.-.-.- | Hanpo2_16571 | 18296751, 9368028
r_3385: inositolphosphotransferase (PI (1-16:1, 2-18:1) MIPC-B (C24)) | mannosylinositol phosphorylceramide B (C24) [Golgi] + 1-phosphatidyl-1D-myo-inositol (1-16:1, 2-18:1) [Golgi membrane] → inositol phosphomannosylinositol phosphoceramide B (C24) [Golgi] + diglyceride (1-16:1, 2-18:1) [Golgi membrane] | several | 2.-.-.- | Hanpo2_16571 | 18296751, 9368028
r_3386: inositolphosphotransferase (PI (1-18:0, 2-18:1) MIPC-B (C24)) | mannosylinositol phosphorylceramide B (C24) [Golgi] + 1-phosphatidyl-1D-myo-inositol (1-18:0, 2-18:1) [Golgi membrane] → inositol phosphomannosylinositol phosphoceramide B (C24) [Golgi] + diglyceride (1-18:0, 2-18:1) [Golgi membrane] | several | 2.-.-.- | Hanpo2_16571 | 18296751, 9368028
r_3387: inositolphosphotransferase (PI (1-18:1, 2-18:1) MIPC-B (C24)) | mannosylinositol phosphorylceramide B (C24) [Golgi] + 1-phosphatidyl-1D-myo-inositol (1-18:1, 2-18:1) [Golgi membrane] → inositol phosphomannosylinositol phosphoceramide B (C24) [Golgi] + diglyceride (1-18:1, 2-18:1) [Golgi membrane] | several | 2.-.-.- | Hanpo2_16571 | 18296751, 9368028
r_0752: MIPC synthase | GDP-alpha-D-mannose + inositol-P-ceramide B (C26) → GDP + mannosylinositol phosphorylceramide B (C26) | Golgi | 2.-.-.-, 2.4.-.- | (OLD_sce_YBR036C and Hanpo2_92496) or (OLD_sce_YBR036C and Hanpo2_92496) | 12954640, 18296751
r_3388: inositolphosphotransferase (PI (1-16:0, 2-16:1) MIPC-B (C26)) | mannosylinositol phosphorylceramide B (C26) [Golgi] + 1-phosphatidyl-1D-myo-inositol (1-16:0, 2-16:1) [Golgi membrane] → inositol phosphomannosylinositol phosphoceramide B (C26) [Golgi] + diglyceride (1-16:0, 2-16:1) [Golgi membrane] | several | 2.-.-.- | Hanpo2_16571 | 18296751, 9368028
r_3389: inositolphosphotransferase (PI (1-16:1, 2-16:1) MIPC-B (C26)) | mannosylinositol phosphorylceramide B (C26) [Golgi] + 1-phosphatidyl-1D-myo-inositol (1-16:1, 2-16:1) [Golgi membrane] → inositol phosphomannosylinositol phosphoceramide B (C26) [Golgi] + diglyceride (1-16:1, 2-16:1) [Golgi membrane] | several | 2.-.-.- | Hanpo2_16571 | 18296751, 9368028
r_3390: inositolphosphotransferase (PI (1-18:0, 2-16:1) MIPC-B (C26)) | mannosylinositol phosphorylceramide B (C26) [Golgi] + 1-phosphatidyl-1D-myo-inositol (1-18:0, 2-16:1) [Golgi membrane] → inositol phosphomannosylinositol phosphoceramide B (C26) [Golgi] + diglyceride (1-18:0, 2-16:1) [Golgi membrane] | several | 2.-.-.- | Hanpo2_16571 | 18296751, 9368028
r_3391: inositolphosphotransferase (PI (1-18:1, 2-16:1) MIPC-B (C26)) | mannosylinositol phosphorylceramide B (C26) [Golgi] + 1-phosphatidyl-1D-myo-inositol (1-18:1, 2-16:1) [Golgi membrane] → inositol phosphomannosylinositol phosphoceramide B (C26) [Golgi] + diglyceride (1-18:1, 2-16:1) [Golgi membrane] | several | 2.-.-.- | Hanpo2_16571 | 18296751, 9368028
r_3392: inositolphosphotransferase (PI (1-16:0, 2-18:1) MIPC-B (C26)) | mannosylinositol phosphorylceramide B (C26) [Golgi] + 1-phosphatidyl-1D-myo-inositol (1-16:0, 2-18:1) [Golgi membrane] → inositol phosphomannosylinositol phosphoceramide B (C26) [Golgi] + diglyceride (1-16:0, 2-18:1) [Golgi membrane] | several | 2.-.-.- | Hanpo2_16571 | 18296751, 9368028
r_3393: inositolphosphotransferase (PI (1-16:1, 2-18:1) MIPC-B (C26)) | mannosylinositol phosphorylceramide B (C26) [Golgi] + 1-phosphatidyl-1D-myo-inositol (1-16:1, 2-18:1) [Golgi membrane] → inositol phosphomannosylinositol phosphoceramide B (C26) [Golgi] + diglyceride (1-16:1, 2-18:1) [Golgi membrane] | several | 2.-.-.- | Hanpo2_16571 | 18296751, 9368028
r_3394: inositolphosphotransferase (PI (1-18:0, 2-18:1) MIPC-B (C26)) | mannosylinositol phosphorylceramide B (C26) [Golgi] + 1-phosphatidyl-1D-myo-inositol (1-18:0, 2-18:1) [Golgi membrane] → inositol phosphomannosylinositol phosphoceramide B (C26) [Golgi] + diglyceride (1-18:0, 2-18:1) [Golgi membrane] | several | 2.-.-.- | Hanpo2_16571 | 18296751, 9368028
r_3395: inositolphosphotransferase (PI (1-18:1, 2-18:1) MIPC-B (C26)) | mannosylinositol phosphorylceramide B (C26) [Golgi] + 1-phosphatidyl-1D-myo-inositol (1-18:1, 2-18:1) [Golgi membrane] → inositol phosphomannosylinositol phosphoceramide B (C26) [Golgi] + diglyceride (1-18:1, 2-18:1) [Golgi membrane] | several | 2.-.-.- | Hanpo2_16571 | 18296751, 9368028
r_0753: MIPC synthase | GDP-alpha-D-mannose + inositol-P-ceramide C (C24) → GDP + mannosylinositol phosphorylceramide C (C24) | Golgi | 2.-.-.-, 2.4.-.- | (OLD_sce_YBR036C and Hanpo2_92496) or (OLD_sce_YBR036C and Hanpo2_92496) | 12954640, 18296751
r_3396: inositolphosphotransferase (PI (1-16:0, 2-16:1) MIPC-C (C24)) | mannosylinositol phosphorylceramide C (C24) [Golgi] + 1-phosphatidyl-1D-myo-inositol (1-16:0, 2-16:1) [Golgi membrane] → inositol phosphomannosylinositol phosphoceramide C (C24) [Golgi] + diglyceride (1-16:0, 2-16:1) [Golgi membrane] | several | 2.-.-.- | Hanpo2_16571 | 18296751, 9368028
r_3397: inositolphosphotransferase (PI (1-16:1, 2-16:1) MIPC-C (C24)) | mannosylinositol phosphorylceramide C (C24) [Golgi] + 1-phosphatidyl-1D-myo-inositol (1-16:1, 2-16:1) [Golgi membrane] → inositol phosphomannosylinositol phosphoceramide C (C24) [Golgi] + diglyceride (1-16:1, 2-16:1) [Golgi membrane] | several | 2.-.-.- | Hanpo2_16571 | 18296751, 9368028
r_3398: inositolphosphotransferase (PI (1-18:0, 2-16:1) MIPC-C (C24)) | mannosylinositol phosphorylceramide C (C24) [Golgi] + 1-phosphatidyl-1D-myo-inositol (1-18:0, 2-16:1) [Golgi membrane] → inositol phosphomannosylinositol phosphoceramide C (C24) [Golgi] + diglyceride (1-18:0, 2-16:1) [Golgi membrane] | several | 2.-.-.- | Hanpo2_16571 | 18296751, 9368028
r_3399: inositolphosphotransferase (PI (1-18:1, 2-16:1) MIPC-C (C24)) | mannosylinositol phosphorylceramide C (C24) [Golgi] + 1-phosphatidyl-1D-myo-inositol (1-18:1, 2-16:1) [Golgi membrane] → inositol phosphomannosylinositol phosphoceramide C (C24) [Golgi] + diglyceride (1-18:1, 2-16:1) [Golgi membrane] | several | 2.-.-.- | Hanpo2_16571 | 18296751, 9368028
r_3400: inositolphosphotransferase (PI (1-16:0, 2-18:1) MIPC-C (C24)) | mannosylinositol phosphorylceramide C (C24) [Golgi] + 1-phosphatidyl-1D-myo-inositol (1-16:0, 2-18:1) [Golgi membrane] → inositol phosphomannosylinositol phosphoceramide C (C24) [Golgi] + diglyceride (1-16:0, 2-18:1) [Golgi membrane] | several | 2.-.-.- | Hanpo2_16571 | 18296751, 9368028
r_3401: inositolphosphotransferase (PI (1-16:1, 2-18:1) MIPC-C (C24)) | mannosylinositol phosphorylceramide C (C24) [Golgi] + 1-phosphatidyl-1D-myo-inositol (1-16:1, 2-18:1) [Golgi membrane] → inositol phosphomannosylinositol phosphoceramide C (C24) [Golgi] + diglyceride (1-16:1, 2-18:1) [Golgi membrane] | several | 2.-.-.- | Hanpo2_16571 | 18296751, 9368028
r_3402: inositolphosphotransferase (PI (1-18:0, 2-18:1) MIPC-C (C24)) | mannosylinositol phosphorylceramide C (C24) [Golgi] + 1-phosphatidyl-1D-myo-inositol (1-18:0, 2-18:1) [Golgi membrane] → inositol phosphomannosylinositol phosphoceramide C (C24) [Golgi] + diglyceride (1-18:0, 2-18:1) [Golgi membrane] | several | 2.-.-.- | Hanpo2_16571 | 18296751, 9368028
r_3403: inositolphosphotransferase (PI (1-18:1, 2-18:1) MIPC-C (C24)) | mannosylinositol phosphorylceramide C (C24) [Golgi] + 1-phosphatidyl-1D-myo-inositol (1-18:1, 2-18:1) [Golgi membrane] → inositol phosphomannosylinositol phosphoceramide C (C24) [Golgi] + diglyceride (1-18:1, 2-18:1) [Golgi membrane] | several | 2.-.-.- | Hanpo2_16571 | 18296751, 9368028
r_0754: MIPC synthase | GDP-alpha-D-mannose + inositol-P-ceramide C (C26) → GDP + mannosylinositol phosphorylceramide C (C26) | Golgi | 2.-.-.-, 2.4.-.- | (OLD_sce_YBR036C and Hanpo2_92496) or (OLD_sce_YBR036C and Hanpo2_92496) | 12954640, 18296751
r_3404: inositolphosphotransferase (PI (1-16:0, 2-16:1) MIPC-C (C26)) | mannosylinositol phosphorylceramide C (C26) [Golgi] + 1-phosphatidyl-1D-myo-inositol (1-16:0, 2-16:1) [Golgi membrane] → inositol phosphomannosylinositol phosphoceramide C (C26) [Golgi] + diglyceride (1-16:0, 2-16:1) [Golgi membrane] | several | 2.-.-.- | Hanpo2_16571 | 18296751, 9368028
r_3405: inositolphosphotransferase (PI (1-16:1, 2-16:1) MIPC-C (C26)) | mannosylinositol phosphorylceramide C (C26) [Golgi] + 1-phosphatidyl-1D-myo-inositol (1-16:1, 2-16:1) [Golgi membrane] → inositol phosphomannosylinositol phosphoceramide C (C26) [Golgi] + diglyceride (1-16:1, 2-16:1) [Golgi membrane] | several | 2.-.-.- | Hanpo2_16571 | 18296751, 9368028
r_3406: inositolphosphotransferase (PI (1-18:0, 2-16:1) MIPC-C (C26)) | mannosylinositol phosphorylceramide C (C26) [Golgi] + 1-phosphatidyl-1D-myo-inositol (1-18:0, 2-16:1) [Golgi membrane] → inositol phosphomannosylinositol phosphoceramide C (C26) [Golgi] + diglyceride (1-18:0, 2-16:1) [Golgi membrane] | several | 2.-.-.- | Hanpo2_16571 | 18296751, 9368028
r_3407: inositolphosphotransferase (PI (1-18:1, 2-16:1) MIPC-C (C26)) | mannosylinositol phosphorylceramide C (C26) [Golgi] + 1-phosphatidyl-1D-myo-inositol (1-18:1, 2-16:1) [Golgi membrane] → inositol phosphomannosylinositol phosphoceramide C (C26) [Golgi] + diglyceride (1-18:1, 2-16:1) [Golgi membrane] | several | 2.-.-.- | Hanpo2_16571 | 18296751, 9368028
r_3408: inositolphosphotransferase (PI (1-16:0, 2-18:1) MIPC-C (C26)) | mannosylinositol phosphorylceramide C (C26) [Golgi] + 1-phosphatidyl-1D-myo-inositol (1-16:0, 2-18:1) [Golgi membrane] → inositol phosphomannosylinositol phosphoceramide C (C26) [Golgi] + diglyceride (1-16:0, 2-18:1) [Golgi membrane] | several | 2.-.-.- | Hanpo2_16571 | 18296751, 9368028
r_3409: inositolphosphotransferase (PI (1-16:1, 2-18:1) MIPC-C (C26)) | mannosylinositol phosphorylceramide C (C26) [Golgi] + 1-phosphatidyl-1D-myo-inositol (1-16:1, 2-18:1) [Golgi membrane] → inositol phosphomannosylinositol phosphoceramide C (C26) [Golgi] + diglyceride (1-16:1, 2-18:1) [Golgi membrane] | several | 2.-.-.- | Hanpo2_16571 | 18296751, 9368028
r_3410: inositolphosphotransferase (PI (1-18:0, 2-18:1) MIPC-C (C26)) | mannosylinositol phosphorylceramide C (C26) [Golgi] + 1-phosphatidyl-1D-myo-inositol (1-18:0, 2-18:1) [Golgi membrane] → inositol phosphomannosylinositol phosphoceramide C (C26) [Golgi] + diglyceride (1-18:0, 2-18:1) [Golgi membrane] | several | 2.-.-.- | Hanpo2_16571 | 18296751, 9368028
r_3411: inositolphosphotransferase (PI (1-18:1, 2-18:1) MIPC-C (C26)) | mannosylinositol phosphorylceramide C (C26) [Golgi] + 1-phosphatidyl-1D-myo-inositol (1-18:1, 2-18:1) [Golgi membrane] → inositol phosphomannosylinositol phosphoceramide C (C26) [Golgi] + diglyceride (1-18:1, 2-18:1) [Golgi membrane] | several | 2.-.-.- | Hanpo2_16571 | 18296751, 9368028
r_0755: MIPC synthase | GDP-alpha-D-mannose + inositol-P-ceramide D (C24) → GDP + mannosylinositol phosphorylceramide D (C24) | Golgi | 2.-.-.-, 2.4.-.- | (OLD_sce_YBR036C and Hanpo2_92496) or (OLD_sce_YBR036C and Hanpo2_92496) | 12954640, 18296751
r_3412: inositolphosphotransferase (PI (1-16:0, 2-16:1) MIPC-D (C24)) | mannosylinositol phosphorylceramide D (C24) [Golgi] + 1-phosphatidyl-1D-myo-inositol (1-16:0, 2-16:1) [Golgi membrane] → inositol phosphomannosylinositol phosphoceramide D (C24) [Golgi] + diglyceride (1-16:0, 2-16:1) [Golgi membrane] | several | 2.-.-.- | Hanpo2_16571 | 18296751, 9368028
r_3413: inositolphosphotransferase (PI (1-16:1, 2-16:1) MIPC-D (C24)) | mannosylinositol phosphorylceramide D (C24) [Golgi] + 1-phosphatidyl-1D-myo-inositol (1-16:1, 2-16:1) [Golgi membrane] → inositol phosphomannosylinositol phosphoceramide D (C24) [Golgi] + diglyceride (1-16:1, 2-16:1) [Golgi membrane] | several | 2.-.-.- | Hanpo2_16571 | 18296751, 9368028
r_3414: inositolphosphotransferase (PI (1-18:0, 2-16:1) MIPC-D (C24)) | mannosylinositol phosphorylceramide D (C24) [Golgi] + 1-phosphatidyl-1D-myo-inositol (1-18:0, 2-16:1) [Golgi membrane] → inositol phosphomannosylinositol phosphoceramide D (C24) [Golgi] + diglyceride (1-18:0, 2-16:1) [Golgi membrane] | several | 2.-.-.- | Hanpo2_16571 | 18296751, 9368028
r_3415: inositolphosphotransferase (PI (1-18:1, 2-16:1) MIPC-D (C24)) | mannosylinositol phosphorylceramide D (C24) [Golgi] + 1-phosphatidyl-1D-myo-inositol (1-18:1, 2-16:1) [Golgi membrane] → inositol phosphomannosylinositol phosphoceramide D (C24) [Golgi] + diglyceride (1-18:1, 2-16:1) [Golgi membrane] | several | 2.-.-.- | Hanpo2_16571 | 18296751, 9368028
r_3416: inositolphosphotransferase (PI (1-16:0, 2-18:1) MIPC-D (C24)) | mannosylinositol phosphorylceramide D (C24) [Golgi] + 1-phosphatidyl-1D-myo-inositol (1-16:0, 2-18:1) [Golgi membrane] → inositol phosphomannosylinositol phosphoceramide D (C24) [Golgi] + diglyceride (1-16:0, 2-18:1) [Golgi membrane] | several | 2.-.-.- | Hanpo2_16571 | 18296751, 9368028
r_3417: inositolphosphotransferase (PI (1-16:1, 2-18:1) MIPC-D (C24)) | mannosylinositol phosphorylceramide D (C24) [Golgi] + 1-phosphatidyl-1D-myo-inositol (1-16:1, 2-18:1) [Golgi membrane] → inositol phosphomannosylinositol phosphoceramide D (C24) [Golgi] + diglyceride (1-16:1, 2-18:1) [Golgi membrane] | several | 2.-.-.- | Hanpo2_16571 | 18296751, 9368028
r_3418: inositolphosphotransferase (PI (1-18:0, 2-18:1) MIPC-D (C24)) | mannosylinositol phosphorylceramide D (C24) [Golgi] + 1-phosphatidyl-1D-myo-inositol (1-18:0, 2-18:1) [Golgi membrane] → inositol phosphomannosylinositol phosphoceramide D (C24) [Golgi] + diglyceride (1-18:0, 2-18:1) [Golgi membrane] | several | 2.-.-.- | Hanpo2_16571 | 18296751, 9368028
r_3419: inositolphosphotransferase (PI (1-18:1, 2-18:1) MIPC-D (C24)) | mannosylinositol phosphorylceramide D (C24) [Golgi] + 1-phosphatidyl-1D-myo-inositol (1-18:1, 2-18:1) [Golgi membrane] → inositol phosphomannosylinositol phosphoceramide D (C24) [Golgi] + diglyceride (1-18:1, 2-18:1) [Golgi membrane] | several | 2.-.-.- | Hanpo2_16571 | 18296751, 9368028
r_0756: MIPC synthase | GDP-alpha-D-mannose + inositol-P-ceramide D (C26) → GDP + mannosylinositol phosphorylceramide D (C26) | Golgi | 2.-.-.-, 2.4.-.- | (OLD_sce_YBR036C and Hanpo2_92496) or (OLD_sce_YBR036C and Hanpo2_92496) | 12954640, 18296751
r_3420: inositolphosphotransferase (PI (1-16:0, 2-16:1) MIPC-D (C26)) | mannosylinositol phosphorylceramide D (C26) [Golgi] + 1-phosphatidyl-1D-myo-inositol (1-16:0, 2-16:1) [Golgi membrane] → inositol phosphomannosylinositol phosphoceramide D (C26) [Golgi] + diglyceride (1-16:0, 2-16:1) [Golgi membrane] | several | 2.-.-.- | Hanpo2_16571 | 18296751, 9368028